CircRNAs regulate NFKB signaling in cardiovascular diseases (By Biorender)
Circular RNA-mediated regulation of key signaling pathways in cardiovascular diseases: a review. Qianhui You, et al. J Adv Res. 2026 Jun;84(NA). PMC13227258, F7

CircRNAs regulate NF-κB signaling in cardiovascular diseases (By Biorender). CircRNA modulates the NF-κB signaling pathway via multiple regulatory mechanisms, influencing cardiovascular disease progression. TNF binds to its receptor, triggering TRAF2 ubiquitination and subsequent release of TAK1 and RIP. These activate the NEMO complex, leading to IκB phosphorylation and ubiquitination. Free NF-κB (p50/p65) translocates to the nucleus, regulating genes involved in apoptosis, angiogenesis, and proliferation in cardiovascular pathologies

Possible Homo sapiens genes, matched automatically to the figure's text: TNF, SIRT1, TLR4, TRAF6, MIR637, MYD88, FADD, TRADD, TRAF2, ADIPOR1, RELA
